TMEM132A: innate immunity interactions
Curated in InnateDB. Organism: Homo sapiens.

TMEM132A interacts with POLR2F (transcriptional regulation; TMEM132A dna). chromatin immunoprecipitation assay, lymphocyte, Burkitt lymphoma cell line, PMID 23994473